Organism: Candida albicans SC5314
Source: YEASTRACT+
Targets: 1 genes: 1 with DNA binding evidence, 1 with expression evidence, 1 with both
Sign: positive means that the factor raises the gene's expression

ChIP (direct evidence; PMID 18083829). Strain SC5314. Condition: Control. Genes bound (1):
YHB1

Northern blot - wt vs TF mutant (indirect evidence; PMID 18083829). Strain SC5314. Condition: 0.1 mM DPTA NONOate. Genes positively regulated (1):
YHB1

Regulon: CTA4 regulon
Systematic name: C3_05930W_A
Product: oleate-activated transcription factor
